RHEA:58512: 1-hexadecanoyl-2-(5-oxopentanoyl)-sn-glycero-3-phosphocholine + NADPH + H(+) = 1-hexadecanoyl-2-(5-hydroxypentanoyl)-sn-glycero-3-phosphocholine + NADP(+)

Left side:
- 1-hexadecanoyl-2-(5-oxopentanoyl)-sn-glycero-3-phosphocholine [1-O-palmitoyl-2-O-(5-oxovaleryl)-sn-glycero-3-phosphocholine]: CHEBI:77890; formula C29H56NO9P, charge 0; SMILES CCCCCCCCCCCCCCCC(=O)OC[C@H](COP(=O)([O-])OCC[N+](C)(C)C)OC(=O)CCCC=O
- NADPH [NADPH(4−)]: CHEBI:57783; formula C21H26N7O17P3, charge -4; SMILES NC(=O)C1=CN([C@@H]2O[C@H](COP(=O)([O-])OP(=O)([O-])OC[C@H]3O[C@@H](n4cnc5c(N)ncnc54)[C@H](OP(=O)([O-])[O-])[C@@H]3O)[C@@H](O)[C@H]2O)C=CC1
- H(+) [hydron]: CHEBI:15378; formula H, charge 1; SMILES [H+]
Right side:
- 1-hexadecanoyl-2-(5-hydroxypentanoyl)-sn-glycero-3-phosphocholine [1-palmitoyl-2-(5-hydroxyvaleroyl)-sn-glycero-3-phosphocholine]: CHEBI:142747; formula C29H58NO9P, charge 0; SMILES CCCCCCCCCCCCCCCC(=O)OC[C@H](COP(=O)([O-])OCC[N+](C)(C)C)OC(=O)CCCCO
- NADP(+) [NADP(3−)]: CHEBI:58349; formula C21H25N7O17P3, charge -3; SMILES NC(=O)c1ccc[n+]([C@@H]2O[C@H](COP(=O)([O-])OP(=O)([O-])OC[C@H]3O[C@@H](n4cnc5c(N)ncnc54)[C@H](OP(=O)([O-])[O-])[C@@H]3O)[C@@H](O)[C@H]2O)c1
Reaction SMILES (left to right): [H]C(=O)CCCC(=O)O[C@H](COC(=O)CCCCCCCCCCCCCCC)COP(=O)([O-])OCC[N+](C)(C)C.NC(=O)C1=CN([C@@H]2O[C@H](COP(=O)([O-])OP(=O)([O-])OC[C@H]3O[C@@H](N4C=NC5=C4N=CN=C5N)[C@H](OP(=O)([O-])[O-])[C@@H]3O)[C@@H](O)[C@H]2O)C=CC1.[H+]>>CCCCCCCCCCCCCCCC(=O)OC[C@H](COP(=O)([O-])OCC[N+](C)(C)C)OC(=O)CCCCO.NC(=O)C1=CC=C[N+]([C@@H]2O[C@H](COP(=O)([O-])OP(=O)([O-])OC[C@H]3O[C@@H](N4C=NC5=C4N=CN=C5N)[C@H](OP(=O)([O-])[O-])[C@@H]3O)[C@@H](O)[C@H]2O)=C1
Status: approved, chemically balanced.

Enzymes curated in Swiss-Prot (7 proteins, 7 organisms):
- Homo sapiens (Human): AKR1B1, Aldo-keto reductase family 1 member B1 (P15121; experimental; PMID:17381426)
- Mus musculus (Mouse): Akr1b1, Aldo-keto reductase family 1 member B1 (P45376; experimental; PMID:17381426)
- Bos taurus (Bovine): AKR1B1, Aldo-keto reductase family 1 member B1 (P16116; by similarity)
- Drosophila melanogaster (Fruit fly): Ar1, Aldo-keto reductase 1B (M9PF61; by similarity)
- Oryctolagus cuniculus (Rabbit): AKR1B1, Aldo-keto reductase family 1 member B1 (P15122; by similarity)
- Rattus norvegicus (Rat): Akr1b1, Aldo-keto reductase family 1 member B1 (P07943; by similarity)
- Sus scrofa (Pig): AKR1B1, Aldo-keto reductase family 1 member B1 (P80276; by similarity)

Literature: PMID:17381426, PMID:15465833
